Pentose and glucuronate interconversions in Arabidopsis thaliana
Subsystem of OptFlux repository model AraGEM, a genome-scale metabolic model of Arabidopsis thaliana. It holds 10 reactions and 32 genes.

- UTP_c + D-Glucose 1-phosphate -> Pyrophosphate_c + UDP-glucose in the cytosol. UDP-glucose pyrophosphorylase (EC 2.7.7.9), encoded by UGP2.
- UDP-glucose + H2O_c + 2 NAD+ -> UDP-glucuronate + 2 NADH + H+_c in the cytosol. UDP-glucose 6-dehydrogenase, putative (EC 1.1.1.22), encoded by UGD1 or UGD2 or UGD3 or UDG4.
- D-Ribulose 5-phosphate <-> D-Xylulose 5-phosphate in the cytosol. ribulose-phosphate 3-epimerase, cytosolic, putative / pentose-5-phosphate 3-epimerase, putative (EC 5.1.3.1), encoded by AT1G63290 or AT3G01850 or RPE.
- ATP_c + D-Xylulose <-> ADP_c + D-Xylulose 5-phosphate in the cytosol. xylose isomerase family protein (EC 2.7.1.17), encoded by XK-2.
- D-Ribulose 5-phosphate <-> D-Xylulose 5-phosphate in the plastid. ribulose-phosphate 3-epimerase, cytosolic, putative / pentose-5-phosphate 3-epimerase, putative (EC 5.1.3.1), encoded by AT1G63290 or AT3G01850 or RPE.
- Pectin + H2O_c -> Methanol + Pectate in the cytosol. pectinesterase family protein (EC 3.1.1.11), encoded by AT1G11590 or PME2 or AT2G45220 or VGDH1 or AT3G43270 or AT5G04970 or AT5G19730 or AT5G49180.
- Pectate + H2O_c -> 4-(4-Deoxy-beta-D-gluc-4-enuronosyl)-D-galacturonate + Pectate in the cytosol. polygalacturonase, putative / pectinase, putative (EC 3.2.1.15), encoded by AT3G15720 or AT3G59850 or AT5G14650 or AT5G17200.
- Pectate + H2O_c -> 4-(4-Deoxy-alpha-D-gluc-4-enuronosyl)-D-galacturonate + Pectate in the cytosol. pectate lyase family protein (EC 4.2.2.2), encoded by AT1G30350 or AT3G09540 or AT3G24670 or AT3G27400 or AT3G55140 or AT4G13710 or AT5G09280 or AT5G55720.
- D-Xylose_c <-> D-Xylulose in the cytosol. xylulose kinase, putative (EC 5.3.1.5), encoded by AT5G57655.
- Digalacturonate + H2O_c -> 2 D-Galacturonate in the cytosol. PGA4 (POLYGALACTURONASE 4); polygalacturonase (EC 3.2.1.67), encoded by PGA4 or AT3G07850.

Genes: UGD1, UGD2, UGD3, UDG4, UGP2, AT1G63290, AT3G01850, RPE, AT3G15720, AT3G59850, AT5G14650, AT5G17200, AT1G30350, AT3G09540, AT3G24670, AT3G27400, AT3G55140, AT4G13710, AT5G09280, AT5G55720, AT1G11590, PME2, AT2G45220, VGDH1, AT3G43270, AT5G04970, AT5G19730, AT5G49180, AT5G57655, XK-2, PGA4, AT3G07850